A KEGG ortholog group

[Functional classification]
KEGG Orthology (KO) > Brite Hierarchies > Protein families: genetic information processing > Membrane trafficking
Membrane trafficking > Others > Rho GTPase associated proteins > Rho guanine nucleotide exchange factors (GEFs)

The ortholog described above: Rho guanine nucleotide exchange factor 5
KEGG ortholog K20684
Symbol: ARHGEF5

[Genes in model organisms]
Homo sapiens (human): ARHGEF5
Mus musculus (house mouse): Arhgef5
Rattus norvegicus (rat): Arhgef5

[Cross-references]
GO: 0005085

[References]
He P et al. The auto-inhibitory state of Rho guanine nucleotide exchange factor ARHGEF5/TIM can be relieved by targeting its SH3 domain with rationally designed peptide aptamers. Biochimie 111:10-8 (2015) doi:10.1016/j.biochi.2015.01.011
